Metabolism of Aromatic Compounds

ModelSEED model template for microbial. Each reaction is followed by the functional roles that bring it into a model.

Muconolactone <=> H+ + cis,cis-Muconate (rxn02782; conditional)
  requires: Muconate cycloisomerase (EC 5.5.1.1)
Muconolactone <=> H+ + 3-oxoadipate-enol-lactone (rxn02971; conditional)
  requires: Muconolactone isomerase (EC 5.3.3.4)